WDR33
Organism: Homo sapiens
Identifier: Q9C0J8
Protein name: pre-mRNA 3' end processing protein WDR33

Regulation collected from pathway and interaction resources:
- TGFBR1 (TGF-beta receptor type-1) acts on WDR33 [HPRD, PhosphoPoint; PMID 15761153]
- FOXP3 (Forkhead box protein P3) regulates transcription of WDR33 [HTRIdb; PMID 20554955]
- Binding partners, no direction known: EEF1G [HPRD, SPIKE; PMID 16169070]; GIT1 [HPRD, SPIKE; PMID 16169070]; KAT7 [HPRD, SPIKE; PMID 16169070]; PFN2 [HPRD, SPIKE; PMID 16169070]; PRMT1 [HPRD, SPIKE; PMID 16169070, 16713569]; RNPS1 [HINT, IntAct, SPIKE; PMID 17353931, 33961781, 17145710]; SH3GL3 [HPRD, SPIKE; PMID 16169070, 16713569]; TP53 [HPRD, SPIKE; PMID 16169070, 16713569]; UTP14A [HPRD, SPIKE; PMID 16169070]; WWOX [DOMINO, SPIKE; PMID 16055720]; ZBTB16 [HPRD, SPIKE; PMID 16169070]; ZHX1 [HPRD, SPIKE; PMID 16169070, 16713569]

Intercellular roles and location: intracellular, transmembrane, transmembrane predicted
NetPath pathways: Thymic stromal lymphopoietin (TSLP)